MNXR135194: 1,4-beta-D-Glucan glucohydrolase

Reaction: beta-D-glucose = H2O
Not balanced or not checked.
EC numbers: 3.2.1.21 (beta-glucosidase); 3.2.1.3 (glucan 1,4-alpha-glucosidase)

The same reaction in each source database:
- ModelSEED rxn06272 (1,4-beta-D-Glucan glucohydrolase; 1,4-alpha-D-glucan glucohydrolase; 4-alpha-D-glucan glucohydrolase; R02887; acid maltase; amyloglucosidase; exo-1,4-alpha-glucosidase; gamma-1,4-glucan glucohydrolase; gamma-amylase; glucan 1,4-alpha-glucosidase; glucoamylase; glucose amylase; lysosomal alpha-glucosidase): H2O = beta-D-Glucose
- ModelSEED rxn37973 (3.2.1.3-RXN.e; 1,4-alpha-D-glucan glucohydrolase; 1,4-beta-D-Glucan glucohydrolase; 4-alpha-D-glucan glucohydrolase; acid maltase; amyloglucosidase; exo-1,4-alpha-glucosidase; gamma-1,4-glucan glucohydrolase; gamma-amylase; glucan 1,4-alpha-glucosidase; glucoamylase; glucose amylase; lysosomal alpha-glucosidase): H2O = beta-D-Glucose
